Regulator: AMBRA1
Type: protein
Organism: Homo sapiens
Identifier: Q9C0C7
Protein name: Activating molecule in BECN1-regulated autophagy protein 1

Targets:
- AMBRA1 up-regulates the activity of BECN1 by binding. PMID 17589504, PMID 20921139
- AMBRA1 up-regulates the activity of PPP2CB by binding. PMID 25438055
- AMBRA1 up-regulates the activity of TRAF6 by binding; regulator modified by dephosphorylation:Ser52. PMID 23524951
- AMBRA1 up-regulates the activity of HUWE1 by relocalization; regulator modified by phosphorylation:Ser1043. PMID 30217973